Ortholog: nitric oxide reductase NorD protein
KEGG ortholog K02448
Symbol: norD

Reactions catalysed
2 Nitric oxide + 2 Ferrocytochrome c + 2 H+ <=> Nitrous oxide + 2 Ferricytochrome c + H2O (R00294)

Functional classification
KEGG Orthology (KO) > Not Included in Pathway or Brite > Unclassified: metabolism > Energy metabolism

Genes in model organisms
Pseudomonas aeruginosa PAO1: PA0525

Cross-references
TC: 3.D.4.10

References
Loisel-Meyer S et al. Requirement of norD for Brucella suis virulence in a murine model of in vitro and in vivo infection. Infect Immun 74:1973-6 (2006) PMID:16495577
